Relations of Homo sapiens ST8SIA1 in Recon X, through Pathway Commons
These relations were computed from reaction records, so a cited paper may support only one of the underlying steps.

ST8SIA1 catalyses a step that follows the step catalysed by SLC35A1 [PMID 7559389, 8631981, 9010752, 9199191, 9644260, 9826427 and 3 more]; ST3GAL2 [PMID 8706663, 8920913, 9199191, 9266697]; ST3GAL5 [PMID 7937974, 8058740, 8195250, 9199191, 9822625].
ST8SIA1 catalyses a step that precedes the step catalysed by CHPT1 [PMID 9199191, 10191259, 12221122]; SLC33A1 [PMID 9199191]; SLC35A1 [PMID 7559389, 8631981, 9010752, 9199191, 9644260, 9826427 and 3 more]; ST8SIA5 [PMID 9199191].
ST8SIA1 controls consumption of CMP-N-acetyl-beta-neuraminate(2-) [PMID 1606358, 7559389, 7937974, 8058740, 8195250, 8631981 and 4 more]; alpha-N-acetylneuraminosyl-(2->3)-beta-D-galactosyl-(1->4)-beta-D-glucosyl-(1<->1')-N-acylsphingosine(1-) [PMID 9199191].
ST8SIA1 controls production of alpha-Neu5NAc-(2->8)-alpha-Neu5NAc-(2->3)-beta-D-Gal-(1->4)-beta-D-Glc-(1<->1')-Cer [PMID 9199191]; cytidine 5'-monophosphate(2-) [PMID 1606358, 7559389, 7937974, 8058740, 8195250, 8631981 and 4 more].